Glycerol degradation via glycerol kinase pathway in Shigella dysenteriae serotype 1 (strain Sd197)

Class: Polyol metabolism

Sub-pathway: sn-glycerol 3-phosphate from glycerol
Step 1 of 1: Glycerol kinase, gene glpK (SDY_3818), UniProt Q32A92, EC 2.7.1.30
  glycerol + ATP = sn-glycerol 3-phosphate + ADP + H(+) [RHEA:21644]
  Regulation: Activity of this regulatory enzyme is affected by several metabolites. Allosterically and non-competitively inhibited by fructose 1,6-bisphosphate (FBP) and unphosphorylated phosphocarrier protein EIIA-Glc (III-Glc), an integral component of the bacterial phosphotransferase (PTS) system.
  Evidence for the pathway: by sequence model

Sub-pathway: glycerone phosphate from sn-glycerol 3-phosphate (anaerobic route)
Step 1 of 1: Anaerobic glycerol-3-phosphate dehydrogenase subunit B, gene glpB (SDY_2437), UniProt Q32DU5, EC 1.1.5.3
  a quinone + sn-glycerol 3-phosphate = dihydroxyacetone phosphate + a quinol [RHEA:18977]
  Cofactors: FMN
  Function: Conversion of glycerol 3-phosphate to dihydroxyacetone. Uses fumarate or nitrate as electron acceptor.
  Evidence for the pathway: by sequence model
